ZW10 (ZW10, kinetochore associated, homolog (Drosophila))
Signalling relations curated in SPIKE. Organism: Homo sapiens.

- Interacts with: RINT1 (Y2H) [PMID 15029241, 17145710]; PHLDA3 (Y2H) [PMID 17145710, 17353931]; ZWINT (Y2H) [PMID 17145710]; BUB1 (Y2H) [PMID 17145710]; C19orf25 (Y2H) [PMID 17145710]; NDC80 (Y2H) [PMID 17145710]; PTP4A3 (Y2H) [PMID 17145710]; BRF2 (Y2H) [PMID 17145710]; GSTK1 (Y2H) [PMID 17145710, 17353931]; MAD1L1 (Y2H) [PMID 17145710]; TSC22D1 (Y2H) [PMID 17145710]; ZWILCH (Y2H) [PMID 17145710]; DYNC1I1 (Y2H) [PMID 17145710]; KNTC1 (Y2H) [PMID 17145710]; BUB1B (Y2H) [PMID 17145710]